MNXR182936: L-2-Lysophosphatidylethanolamine aldehydohydrolase

Reaction: a 2-acyl-sn-glycero-3-phosphoethanolamine + H2O = sn-glycero-3-phosphoethanolamine + Fatty acid
Not balanced or not checked.

The same reaction in each source database:
- ModelSEED rxn39399 (L-2-Lysophosphatidylethanolamine aldehydohydrolase): H2O + L-1-Lysophosphatidylethanolamine = H+ + Glycerophosphoethanolamine + Fatty acid
